Utilization of glutamine/ glutamate

Organism: Bacillus subtilis 168
Source: SubtiWiki functional category

Parent categories: Metabolism > Amino acid/ nitrogen metabolism > Utilization of amino acids

Genes and their functions:
- aimA (BSU_02120): low affinity uptake of serine, glutamate, asparagine, glycine, alanine, and beta-alanine
   product: amino acid importer A
   reaction: uptake of serine [PMID 32743959], glutamate [PMID 33481774], asparagine [PMID 38193659], glycine [PMID 38470260], diaminopropionate [PMID 38470260], alanine [PMID 38470260], and beta-alanine [PMID 38470260] (symport with H+)
   kinetics: KS for glutamate:; - 3.2 mM (at external KCl concentration of 0.1 mM) [PMID 33481774]; - 2.3 mM (at external KCl concentration of 5 mM) [PMID 33481774]
   localization: membrane [PMID 18763711]
- alsT (BSU_18120): uptake of glutamine
   product: putative glutamine transporter
   localization: cell membrane (according to Swiss-Prot), membrane [PMID 18763711]
- glnH (BSU_27440): glutamine uptake
   product: glutamine ABC transporter (binding protein)
   localization: attached to the membrane via glnM-glnP [PMID 10092453]
- glnK (BSU_02440): regulation of the glsA-glnT operon
   product: two-component sensor kinase
   reaction: autophosphorylation, phosphorylation of glnL; ATP + protein L-histidine => ADP + protein N-phospho-L-histidine (according to UniProt)
   modification: autophosphorylation on a His residue
   localization: cell membrane (according to UniProt)
- glnL (BSU_02450): regulation of the glsA-glnT operon
   product: two-component response regulator
   effectors: phosphorylation likely affects DNA-binding activity
   modification: phosphorylated by glnK on an Asp residue
   localization: cytoplasm (according to Swiss-Prot)
- glnM (BSU_27450): glutamine uptake
   product: glutamine ABC transporter (membrane protein)
   localization: cell membrane [PMID 10092453]
- glnP (BSU_27460): glutamine uptake
   product: glutamine ABC transporter (membrane protein)
   localization: cell membrane [PMID 10092453]
- glnQ (BSU_27430): glutamine uptake
   product: glutamine ABC transporter (ATP-binding protein)
   localization: attached to the membrane via glnM-glnP [PMID 10092453]
- glnT (BSU_02420): glutamine uptake
   product: glutamine transporter (proton symport)
   localization: cell membrane (according to UniProt)
- glsA (BSU_02430): glutamine degradation
   product: glutaminase
   EC: 3.5.1.2
   reaction: H2O + L-glutamine => L-glutamate + NH4+ (according to UniProt)
- gltT (BSU_10220): glutamate and aspartate uptake
   product: major Na+-coupled glutamate/ aspartate symport protein
   reaction: uptake of glutamate and aspartate; uptake of glyphosate and glufosinate [PMID 30666812]
   effectors: aspartate uptake is competitively inhibited by glutamate [PMID 29995990]
   kinetics: Km values: 37 +/- 5 µM for glutamate, 41 +/- 9 µM for aspartate [PMID 25344233]; KS for glutamate:; - 300 nM (at external KCl concentration of 0.1 mM) [PMID 33481774]; - 60 nM (at external KCl concentration of 5 mM) [PMID 33481774]
   localization: cell membrane [PMID 18763711]
- gudB (BSU_22960): glutamate utilization, control of gltC activity
   product: glutamate dehydrogenase, trigger enzyme
   EC: 1.4.1.2
   reaction: H2O + L-glutamate + NAD+ => 2-oxoglutarate + H+ + NADH + NH4+ (according to UniProt)
   cofactors: NAD+/NADH + H+
   effectors: gudB activity is inhibited by binding of gltA-gltB at low glutamate concentrations to prevent a futile cycle of glutamate synthesis and degradation [PMID 34931064]
   modification: phosphorylated on Arg-56, Arg-83, and Arg-421 and/or Arg-423 [PMID 22517742]
- rocG (BSU_37790): arginine utilization, controls the activity of gltC
   product: glutamate dehydrogenase
   EC: 1.4.1.2
   reaction: H2O + L-glutamate + NAD+ => 2-oxoglutarate + H+ + NADH + NH4+ (according to UniProt); controls the activity of the gltC transcription activator [PMID 17608797]
   cofactors: NAD+/NADH + H+
   kinetics: KM [glutamate] = 2.9 mM, KM [ammonium] = 18 mM [PMID 20630473]
- ylaM (BSU_14830): glutamine degradation
   product: glutaminase
   EC: 3.5.1.2
   reaction: H2O + L-glutamine => L-glutamate + NH4+ (according to UniProt)
